Curated chemical-gene interactions, Comparative Toxicogenomics Database
Organism: Mus musculus

Interactions in context:
- [the compound results in decreased activity of STAT3 protein] which results in decreased susceptibility to cucurbitacin B (PMID 24316209)
- [the compound results in decreased activity of STAT3 protein] which results in decreased susceptibility to cucurbitacin I (PMID 24316209)

Effects on cell and tissue processes:
- [the compound results in decreased activity of STAT3 protein] inhibits the reaction [cucurbitacin B affects lipid metabolic process], in Embryonic Structures, Fibroblasts, Cell Line, Tumor (PMID 24316209)
- [the compound results in decreased activity of STAT3 protein] inhibits the reaction [cucurbitacin I affects lipid metabolic process], in Embryonic Structures, Fibroblasts, Cell Line, Tumor (PMID 24316209)
- [the compound results in decreased activity of STAT3 protein] inhibits the reaction [cucurbitacin B affects negative regulation of fat cell differentiation], in Embryonic Structures, Fibroblasts, Cell Line, Tumor (PMID 24316209)
- [the compound results in decreased activity of STAT3 protein] inhibits the reaction [cucurbitacin I affects negative regulation of fat cell differentiation], in Embryonic Structures, Fibroblasts, Cell Line, Tumor (PMID 24316209)

Compound: WP1066 (MeSH C519885)
